Somatic CG6015 mediates cyst stem cell maintenance and germline stem cell differentiation via EGFR signaling in Drosophila testes
Somatic CG6015 mediates cyst stem cell maintenance and germline stem cell differentiation via EGFR signaling in Drosophila testes. Qianwen Zheng, et al. Cell Death Discov. 2021;7:68. PMC8024382, F8

a, b Graphical representation of the apical tips of normal testes and testes with GSC differentiation defects. c, d Mechanisms of CG6015 and EGFR signaling. In normal testes, the stem cell niche is composed of GSCs, CySCs, and hub cells, which occupy the apical tips of the testis. For the integrity of germ cell differentiation, somatic cells should envelop germ cells, and fusomes gradually transition from dot to bifurcate. Somatic inactivation of CG6015 and key targets in the EGFR signaling pathway lead to the accumulation of undifferentiated germ cells, and eventually the formation of tumor-like germ cell cysts with pointed fusomes in the Drosophila testis. Our results show the maintenance of stem cell niche homeostasis by CG6015 and EGFR signaling via germline dpERK signals.

Candidate Drosophila melanogaster genes, from OCR of the figure and alias matching: Gsc, ras, Raf, CG6015
